Organism: Rattus norvegicus
Source: CORUM 5.0

Subunits:
- Ap1b1
- Ap1g1
- Arf1

Complex: Ap1b1-Ap1g1-Arf1 complex